Tumor immune efficacy by the cGAS-STING pathway
Cold and hot tumors: from molecular mechanisms to targeted therapy. Bo Wu, et al. Signal Transduct Target Ther. 2024;9(NA). PMC11491057, F2

Regulation of tumor immune efficacy by the cGAS-STING pathway. Activation of the cGAS-STING pathway in tumor cells plays a crucial role in inducing the secretion of cytokines and chemokines, thereby promoting the immune-mediated elimination of early-stage tumor cells. Additionally, tumors have the capability to produce cGAMP, which initiates the transcription of STING in neighboring cells within the tumor microenvironment (TME). Following uptake of abnormal extracellular DNA from dying tumor cells, dendritic cells (DCs) and macrophages engage directly with cGAS. This interaction results in increased expression of co-stimulatory molecules (CD80 and CD86) and MHC molecules in these immune cells, enhancing their capability to activate a cytotoxic T-cell response. By releasing type I interferons, antigen-presenting cells (APCs) augment the cytotoxic potential of natural killer (NK) cells. Furthermore, cGAMP mitigates immunosuppression by inhibiting the recruitment of M2 macrophages and myeloid-derived suppressor cells (MDSCs). Conversely, sustained activation of the STING pathway suppresses dendritic cells (DCs) while attracting myeloid-derived suppressor cells (MDSCs), thereby tilting the balance towards an immunosuppressive tumor microenvironment (TME). Moreover, the involvement of STING in stromal and endothelial cells elicits anti-tumor effects by enhancing the inflammatory milieu, attracting immune cells, and guiding tumor necrosis. The cGAS-STING signaling pathway exhibits a dual role in both promoting and inhibiting tumor growth, with its effects predominantly influenced by the intensity and duration of the stimuli. In this context, black arrows represent promotion, while black bars symbolize inhibition. This figure was created using Figdraw

Text mining of the figure suggests these Homo sapiens genes: APC, CD80, CD86
